The biosynthetic pathway of several different deoxyhexoses originating from the same 4-keto-6-deoxy intermediate
Crystal structure of a tetrameric GDP-d-mannose 4,6-dehydratase from a bacterial GDP-d-rhamnose biosynthetic pathway. Nicole A. Webb, et al. Protein Sci. 2004 Feb;13(2):529-539. PMC2286695, F1

The biosynthetic pathway of several different deoxyhexoses originating from the same 4-keto-6-deoxy intermediate. GMD converts GDP-d-mannose to the common intermediate, which undergoes reduction, epimerization, or amination, resulting in a variety of deoxy sugars.

Candidate Homo sapiens genes, from OCR of the figure and alias matching: GMDS
